Automatic matches of the figure's words to Homo sapiens gene names (unchecked): RORA, CAD, CERS4, GANC, PKIA, OSBPL6, SPD3, CAND1, M1AP, HPT
Automatic matches of the figure's words to Mus musculus gene names (unchecked): Rora, Cad, Cers4, Ganc, Pkia, Amp2, Osbpl6, Cand1, Ce1, M1ap, Cat3

Caption: The red and green nodes represent the upregulated and downregulated genes, respectively. Triangle, transcription factors; circular, mRNA.
Paper: Cmah deficiency may lead to age-related hearing loss by influencing miRNA-PPAR mediated signaling pathway. Juhong Zhang, et al. PeerJ. 2019;7:e6856. PMC6526899, F2
Pathway figure: Cmah deficiency may lead to age-related hearing loss by influencing miRNA-PPAR mediated signaling pathway
